Organism: Drosophila melanogaster

Receptors in cell-cell communication lists:
1. beat-Va: listed by FlyPhoneDB2; high rank; annotation
2. beat-Vb: listed by FlyPhoneDB2; high rank; annotation
3. beat-Vc: listed by FlyPhoneDB2; high rank; annotation

Ligand: side-VI